Candidate Homo sapiens genes, from OCR of the figure and alias matching: SLC2A4RG, G6PC3, PFKFB3, PGAM1

Caption: Glycolysis is downregulated in idiopathic pulmonary fibrosis (IPF) lungs, with possible shuttling of intermediates to the sorbitol and pentose phosphate pathways. (A) Analysis of gene expression for key enzymes of glycolysis. Gene-encoding enzymes, including the genes 6-phosphofructo-2-kinase/fructose-2,6-biphosphatase 3 (PFKFB3), phosphofructokinase (PFK), phosphoglycerate mutase 1 (PGAM1), PGAM4, glucose-6-phosphatase catalytic subunit 3 (G6PC3) and SLC2A4RG, were significantly downregulated in IPF compared with normal suggesting a decreased rate of glycolysis (p<0.05). (B) The classical glycolysis/pentose/energy pathways are shown. (C) Data for metabolic intermediates in the normal lung (NL) are shown in green boxes, and data for IPF are represented in purple boxes. Levels of glycolytic intermediates fructose 1,6-bisphosphate (fructose 1,6-BP) and phosphoenolpyruate were significantly decreased in IPF, suggesting decreased glycolysis. Fructose levels were significantly increased, whereas sorbitol levels showed an upwards trend in IPF, possibly indicating shuttling of glycolytic intermediates towards the sorbitol pathway. The y-axis label of metabolic changes is shown as counts×106 and the y-axis label for gene expression encoding enzymes as fold changes of relative RNA levels of enzymes. DHAP, dihydroxyacetone phosphate.
Paper: Metabolic heterogeneity of idiopathic pulmonary fibrosis: a metabolomic study. Yidan D Zhao, et al. BMJ Open Respir Res. 2017;4(1):e000183. PMC5531310, F3
Pathway figure: Glycolysis is downregulated in idiopathic pulmonary fibrosis (IPF) lungs, with possible shuttling of intermediates to the sorbitol and pentose phosphate pathways
